Curated chemical-gene interactions, Comparative Toxicogenomics Database
Organism: Danio rerio

The compound results in increased expression of mRNA:
- atf2, cdk6, creb3l2, insrb, kdr, nradd, rela, rptor (PMID 37648088)

The compound results in increased expression of protein:
- gh1 (PMID 37648088)

Effects on cell and tissue processes:
- the compound results in increased glutamate biosynthetic process, in Embryo, Nonmammalian (PMID 37648088)
- the compound results in increased hatching, in Embryo, Nonmammalian (PMID 37648088)
- the compound results in increased larval development, in Embryo, Nonmammalian (PMID 37648088)
- the compound results in increased positive regulation of dopamine biosynthetic process, in Embryo, Nonmammalian (PMID 37648088)
- the compound results in increased swimming behavior, in Embryo, Nonmammalian (PMID 37648088)

Compound: valbenazine (MeSH C000603978)
